vancomycin resistance II (MetaCyc pathway; reactions matched in BKMS-react)

- D-stereospecific aminopeptidase (EC 3.4.11.19); non-stereospecific dipeptidase (EC 3.4.13.17); membrane dipeptidase (EC 3.4.13.19) [Homo sapiens DPEP1, DPEP2; Mus musculus Dpep1, Dpep2]; D-Ala-D-Ala dipeptidase (EC 3.4.13.22) [Escherichia coli K-12 ddpX]; serine-type D-Ala-D-Ala carboxypeptidase (EC 3.4.16.4) [Escherichia coli K-12 dacA, dacB, dacC, dacD, ftsI, mrdA, mrcA, mrcB, yfeW; Bacillus subtilis subsp. subtilis str. 168 dacA, dacB, dacC, dacF, pbpA, pbpB, ponA, pbpC, pbpD, pbpF, pbpG, pbpH]: D-Ala-D-Ala + H2O = 2 D-Ala
   note: natural substrates
   ids: KEGG R07651; MetaCyc 3.4.13.22-RXN; SABIO-RK 7268; BRENDA BR48417
- L-serine ammonia-lyase (EC 4.3.1.17) [Homo sapiens SDS, SDSL, SRR; Mus musculus Sds, Sdsl, Srr; Saccharomyces cerevisiae S288C CHA1, SDL1, YIL168W; Escherichia coli K-12 sdaA, sdaB, tdcB, tdcG; Arabidopsis thaliana SR; Bacillus subtilis subsp. subtilis str. 168 sdaAA, sdaAB]; alanine racemase (EC 5.1.1.1) [Escherichia coli K-12 alr, dadX; Bacillus subtilis subsp. subtilis str. 168 alr1, alr2]; amino-acid racemase (EC 5.1.1.10) [Escherichia coli K-12 ygeA; Bacillus subtilis subsp. subtilis str. 168 racX]; serine racemase (EC 5.1.1.18) [Homo sapiens SRR; Mus musculus Srr; Arabidopsis thaliana SR]: L-serine = D-serine
   note: natural substrates
   ids: KEGG R00589; MetaCyc 5.1.1.18-RXN; SABIO-RK 988; BRENDA BR48732
- D-alanine-D-serine ligase (EC 6.3.2.35): D-alanine + D-serine + ATP = D-alanyl-D-serine + ADP + phosphate
   note: natural substrates
   ids: MetaCyc RXN-11299; BRENDA BR49370
Gene names in square brackets are Swiss-Prot proteins with that EC number.